3,5-DHPG
Type: synthetic organic

Targets:
1. mGlu1 receptor [Grm1] (agonist, full agonist; pKi 5.8; rat; PMID 12695537, 8035201)
2. mGlu5 receptor [Grm5] (agonist, partial agonist; pIC50 5.4; rat; PMID 11080213, 8035201)